Target: SRSF9
Organism: Homo sapiens
Identifier: Q13242
Protein name: Serine/arginine-rich splicing factor 9

Regulation collected from pathway and interaction resources:
- Signalling regulators without a cited paper, each acts on SRSF9: CDK2 [HPRD, PhosphoSite, iPTMnet, phosphoELM]
- HIF1A (Hypoxia-inducible factor 1-alpha) regulates transcription of SRSF9 [HTRIdb; PMID 19828020]
- hsa-miR-1-3p targets the mRNA of SRSF9 [miRecords; PMID 15685193]
- Phosphorylation at Ser216 by CDK2 [HPRD, PhosphoSite, phosphoELM]
- Binding partners, no direction known: HABP4 [Lit-BM-17, SPIKE; PMID 19523114]; NOL3 [HPRD, Lit-BM-17; PMID 10196175]; RBMX [HINT, HuRI, IntAct; PMID 35271311, 32296183]; TRA2B [BioGRID, HINT, HPRD, HuRI; PMID 11875052, 21399644]; YBX1 [HPRD, Lit-BM-17; PMID 12604611]

Intercellular roles and location: intracellular